Enlimomab (USAN/INN)
KEGG drug D04000

[Properties]
- Type: Monoclonal antibody

[Efficacy]
- Anti-inflammatory, Anti-ICAM-1 antibody

[Targets]
- ICAM1 (CD54)

[Pathways of the targets]
- Cell adhesion molecules (hsa04514)
- Natural killer cell mediated cytotoxicity (hsa04650)
- Leukocyte transendothelial migration (hsa04670)

[Classification]
- Target-based classification of drugs > Cell surface molecules and ligands > Cell adhesion molecules: Ig superfamiy > CAMs > ICAM1 (CD54)

[Cross-references]
- CAS: 142864-19-5
- PubChem: 47205981
